Complex: Ubiquitin E3 ligase (SKP1A, SKP2, CUL1, RBX1)
Species: Homo sapiens
Database: CORUM
Description: Ubiquitin E3 ligases covalently attach ubiquitin to a lysine residue on a target protein. Polyubiquitination marks proteins for degradation by the proteasome. Recruitment of a ROC1-CUL1 ubiquitin ligase by Skp1 and HOS to catalyze the ubiquitination of I kappa B alpha.
Functions: cytoplasm; ubiquitin-dependent protein catabolic process; protein ubiquitination; proteasome-mediated ubiquitin-dependent protein catabolic process
Cell line: HeLa cell extracts
Purification: cosedimentation through density gradient; mass spectrometry studies of complexes
Reference: PMID 10230406

Subunits (4):
- CUL1 (cullin 1): Cullin-1
- RBX1 (ring-box 1): E3 ubiquitin-protein ligase RBX1
- SKP1 (S-phase kinase associated protein 1): S-phase kinase-associated protein 1
- SKP2 (S-phase kinase associated protein 2): S-phase kinase-associated protein 2
